Arabidopsis thaliana: enzymatic reactions outside pathways, EC 1.1 (part 2 of 3)

Source: AraCyc

Reactions (part 2 of 3):
- cortisol + NADP+ <=> cortisone + NADPH + H+ (EC 1.1.1.146; RXN-12085)
   enzyme: cortisol dehydrogenase, encoded by AT5G50600; evidence: PMID 17074428, 17616511. Note: HSD1 is a member of the short-chain dehydrogenase / reductase family of enzymes that associates with seed oil bodies in Arabidopsis thaliana [PMID 17074428, 19542545, 17616511]. Several different assays have revealed the multifunctional nature of this protein. An in vitro assay using purified recombinant GST:(Δ1-33)HSD1 (lacking an N-terminal hydrophobic extension) demonstrated the ability of this enzyme to convert estradiol-17β to estrone, indicative of 17β-hydroxysteroid dehydrogenase activity. This activity was confirmed using an oil body fraction generated from Arabidopsis seeds. In addition, this fraction showed 11β-hydroxysteroid dehydrogenase activity through the action of the putative HSD1 on cortisol and corticosterone [PMID 17074428]. The enzyme prep from the oil bodies also showed 17β-hydroxysteroid ketoreductase activity through its ability to reduce estrone [PMID 17074428]. The enzyme was not active against cholesterol or 3-β-hydroxyandrost-5-en-17-one In general, HSD1 appeared to prefer NADPH as a cofactor. To date, the biologically relevant substrates and products for this enzyme have not been found. However, overexpression of this enzyme can lead to increased plant growth and altered brassinosteroid and abscisic acid responses. Transcript levels for this enzyme rise in response to brassinolide [PMID 17616511].
- an oxidized electron acceptor + glycolate => a reduced electron acceptor + glyoxylate (EC 1.1.99.14; GLYCOLATEDEHYDRO-RXN)
   enzyme: glycolate oxidase, encoded by GDH (AT5G06580); located in plastid
- D-xylopyranose + NADP+ <=> H+ + NADPH + D-xylono-1,5-lactone (EC 1.1.1.179; D-XYLOSE-1-DEHYDROGENASE-NADP+-RXN)
   enzyme: D-xylose 1-dehydrogenase (NADP(+), D-xylono-1,5-lactone-forming), encoded by AT1G34200
- testosterone + NAD(P)+ <=> androstenedione + NAD(P)H + H+ (EC 1.1.1.51; 1.1.1.51-RXN)
   enzyme: 3(or 17)beta-hydroxysteroid dehydrogenase, encoded by AT2G47150, AT2G33630, AT2G47130, AT3G29250, AT3G29260, AT2G47140, AT2G47120
- 3''-deamino-3''-oxonicotianamine + NAD(P)H + H+ => 2'-deoxymugineate + NAD(P)+ (EC 1.1.1.285; 1.1.1.285-RXN)
   enzyme: 3''-deamino-3''-oxonicotianamine reductase, encoded by AT1G59960, AT1G59950
- dioxygen + D-arabinono-1,4-lactone => dehydro-D-arabinono-1,4-lactone + hydrogen peroxide (EC 1.1.3.37; 1.1.3.37-RXN)
   enzyme: D-arabinono-1,4-lactone oxidase, encoded by AT5G56490, AT5G56470, AT5G11540, AT1G32300, AT2G46760, AT2G46740, AT2G46750
- (2R,3S)-3-isopropylmalate + NAD+ => 4-methyl-2-oxopentanoate + CO2 + NADH (EC 1.1.1.85; RXN-13158)
   enzyme: 3-isopropylmalate dehydrogenase 3, chloroplastic, encoded by AtIMD1 (AT5G14200); evidence: PMID 15849421. Note: The Arabidopsis genome has three isopropylmalate dehydrogenase genes. All three were shown to functionally complement a yeast leu2 mutant, suggesting they are functional isopropylmalate dehydrogenase genes. All three protein sequences have a plastid target signal. The three genes have overlapping yet distinct expression patterns. AtIMD1 (AT5G14200) is highly expressed in roots and cauline leaves, AtIMD2 (At1G80560) is modestly expressed in roots, cauline leaves and flowers, whereas AtIMD3 (At1G31180) is highly expressed in flowers.
   enzyme: 3-isopropylmalate dehydrogenase, encoded by AT1G68490, AT1G80555
   enzyme: 3-isopropylmalate dehydrogenase, encoded by AtIMD3 (AT1G31180); evidence: PMID 15849421. Note: The Arabidopsis genome has three isopropylmalate dehydrogenase genes. All three were shown to functionally complement a yeast leu2 mutant, suggesting they are functional isopropylmalate dehydrogenase genes. All three protein sequences have a plastid target signal. The three genes have overlapping yet distinct expression patterns. AtIMD1 (AT5G14200) is highly expressed in roots and cauline leaves, AtIMD2 (At1G80560) is modestly expressed in roots, cauline leaves and flowers, whereas AtIMD3 (At1G31180) is highly expressed in flowers.
   enzyme: 3-isopropylmalate dehydrogenase 2, chloroplastic, encoded by AtIMD2 (AT1G80560); evidence: PMID 15849421. Note: The Arabidopsis genome has three isopropylmalate dehydrogenase genes. All three were shown to functionally complement a yeast leu2 mutant, suggesting they are functional isopropylmalate dehydrogenase genes. All three protein sequences have a plastid target signal. The three genes have overlapping yet distinct expression patterns. AtIMD1 (AT5G14200) is highly expressed in roots and cauline leaves, AtIMD2 (At1G80560) is modestly expressed in roots, cauline leaves and flowers, whereas AtIMD3 (At1G31180) is highly expressed in flowers.
- an oxidized electron acceptor + sn-glycerol 3-phosphate <=> a reduced electron acceptor + glycerone phosphate (EC 1.1.99.5; GLYCEROL-3-PHOSPHATE-DEHYDROGENASE-RXN)
   enzyme: glycerol-3-phosphate dehydrogenase, encoded by SDP6 (AT3G10370); located in mitochondrion; evidence: PMID 12586344. Note: SDP6 is a mitochondrial form of glycerol-3-phosphate dehydrogenase that is used to oxidize glycerol-3-phosphate to DHAP and to use the electrons to reduce the mitochondrial ubiquinone pool. The highest gene expression was detected in germinating seeds consistent with its role in storage lipid catabolism and glycerol dissimilation.
- NAD+ + xylitol <=> D-xylulose + NADH + H+ (EC 1.1.1.9; D-XYLULOSE-REDUCTASE-RXN)
   enzyme: Sorbitol dehydrogenase, encoded by AT5G51970
- a 3-dehydrosphinganine + NADPH + H+ => a sphinganine + NADP+ (EC 1.1.1.102; RXN-20505)
   enzyme: 3-ketodihydrosphinganine reductase, encoded by TSC10A (AT3G06060); located in endoplasmic reticulum membrane; evidence: PMID 21421810. Note: TSC10A is a 3-ketodihydrosphinganine (KDS) reductase based on genetic complementation of a yeast mutant and direct enzymatic assays using recombinant TSC10A expressed in yeast. A functional GFP-tagged TSC10A fusion protein localizes in the ER membrane, and, like its yeast ortholog, this Arabidopsis protein appears to have its C-terminus on the cytoplasmic face of the ER, however, unlike Tsc10p from yeast, this Arabidopsis protein appears to have its N-terminus on the lumenal face of the ER [PMID 21421810]. There are also some interesting differences in the specificities of the enzymes from the two species. While the yeast Tsc10p enzyme only acts with NADPH, the TSC10A and TSC10B orthologs can also use NADH, albeit with less activity. All three enzymes, including TSC10A seem to be relatively promiscuous and can catalyze the reduction of sphinganines with chain lengths varying from 12 to 20 carbons. But, of the two related genes in Arabidopsis, TSC10A has a unique ability to produce not only the biologically relevant D-erythro form of dihydrosphingosine (DHS), but also the L-threo form that appears to have anti-cancer properties [PMID 17613006, 21421810]. Mutant plants with a disrupted TSC10A gene have altered ionomes, with increased levels of Na, K, and Rb and decreased levels of Ca, Mg, Fe, and Mo in their leaves. tsc10a-2 mutants also have higher levels of ceramides and hydroxyceramides than wild type plants but their levels of glucosylceramides are reduced. These mutants also have an altered suberin composition and deposition pattern in their roots, possibly as a result of lipid raft perturbations caused by the alterations in sphingolipid metabolism [PMID 21421810, 12949535]. TSC10A appears to be responsible for the majority of the KDS reductase activity in Arabidopsis since tsc10a-2 mutants have lost most of this activity, despite the presence of a wild type copy of the TSC10B gene. However, TSC10B likely also contributes to total KDS reductase activity in vivo based on the observation that tsc10a tsc10b double mutants are not viable [PMID 21421810].
   enzyme: 3-ketodihydrosphinganine reductase, encoded by TSC10B (AT5G19200); located in endoplasmic reticulum membrane; evidence: PMID 21421810. Note: TSC10B is a 3-ketodihydrosphinganine (KDS) reductase based on genetic complementation of a yeast mutant and direct enzymatic assays using recombinant TSC10B expressed in yeast. GFP-tagged TSC10B localizes in the ER membrane, and, like its yeast ortholog, this Arabidopsis protein appears to have its C-terminus on the cytoplasmic face of the ER, (although this has not been conclusively demonstrated through experimental means). Unlike Tsc10p from yeast, this Arabidopsis protein appears to have its N-terminus on the lumenal face of the ER [PMID 21421810]. There are also some interesting differences in the specificities of the enzymes from the two species. While the yeast Tsc10p enzyme only acts with NADPH, the TSC10A and TSC10B orthologs can also use NADH, albeit with less activity. All three enzymes, including TSC10B seem to be relatively promiscuous and can catalyze the reduction of sphinganines with chain lengths varying from 12 to 20 carbons. And, of the two related genes in Arabidopsis, TSC10A has a unique ability to produce not only the biologically relevant D-erythro form of dihydrosphingosine (DHS), but also the L-threo form that appears to have anti-cancer properties [PMID 17613006, 21421810]. Mutant plants with a disrupted TSC10B gene have altered ionomes and show changes in the levels of Li, K, Rb, B, Ca, Fe, Cd, and Mo in their leaves [PMID 21421810]. TSC10A appears to be responsible for the majority of the KDS reductase activity in Arabidopsis since tsc10a-2 mutants have lost most of this activity, despite the presence of a wild type copy of the TSC10B gene. However, TSC10B likely also contributes to total KDS reductase activity in vivo based on the observation that tsc10a tsc10b double mutants are not viable. Interestingly, in tsc10b-2 mutants, the levels of 3-KDS reductase activity are higher than in wild type plants, but this likely results from the increased level of TSC10A transcripts in these plants [PMID 21421810].
- 3-[(6'-methylsulfanyl)hexyl]malate + NAD+ => 9-(methylsulfanyl)-2-oxononanoate + CO2 + NADH (EC 1.1.1.85; RXNQT-4174)
   enzyme: methylthioalkylmalate dehydrogenase, encoded by AtIMD1 (AT5G14200); evidence: PMID 15849421. Note: The Arabidopsis genome has three isopropylmalate dehydrogenase genes. All three were shown to functionally complement a yeast leu2 mutant, suggesting they are functional isopropylmalate dehydrogenase genes. All three protein sequences have a plastid target signal. The three genes have overlapping yet distinct expression patterns. AtIMD1 (AT5G14200) is highly expressed in roots and cauline leaves, AtIMD2 (At1G80560) is modestly expressed in roots, cauline leaves and flowers, whereas AtIMD3 (At1G31180) is highly expressed in flowers.
- L-gulono-1,4-lactone + dioxygen => L-ascorbate + hydrogen peroxide + H+ (EC 1.1.3.8; RXN-13689)
   enzyme: L-gulonolactone oxidase, encoded by AT5G56490, AT5G56470, AT5G11540, AT1G32300, AT2G46760, AT2G46740, AT2G46750
- keto-D-fructose + D-glucopyranose => D-glucono-1,5-lactone + D-sorbitol (EC 1.1.99.28; 1.1.99.28-RXN)
   enzyme: glucose-fructose oxidoreductase, encoded by AT3G20790
- L-iditol + NAD+ <=> keto-L-sorbose + NADH + H+ (EC 1.1.1.14; L-IDITOL-2-DEHYDROGENASE-RXN)
   enzyme: Sorbitol dehydrogenase, encoded by AT5G51970
- glycolate + NAD+ <=> H+ + NADH + glyoxylate (EC 1.1.1.26; GLYCOLATE-REDUCTASE-RXN)
   enzyme: glyoxylate reductase, encoded by AT3G25530, AT2G04137
   enzyme: hydroxypyruvate reductase, encoded by AT1G68010; located in peroxisome, chloroplast
- a (2R,3R)-dihydroflavonol + NADPH + H+ => a (2R,3S,4S)-leucoanthocyanidin + NADP+ (EC 1.1.1.219; RXN-17678)
   enzyme: dihydroflavanol 4-reductase, encoded by AT4G27250, AT1G09480, AT2G02400, AT1G09490, AT1G66800, AT1G25460, AT5G58490, AT1G09500, AT1G09510, AT1G51410
   enzyme: Tetraketide alpha-pyrone reductase 1, encoded by TKPR1 (AT4G35420)
   enzyme: AT5g42800, encoded by TT3 (AT5G42800)
- sn-glycerol 3-phosphate + FAD <=> glycerone phosphate + FADH2 (EC 1.1.99.5; RXN-6841)
   enzyme: glycerol-3-phosphate dehydrogenase, encoded by SDP6 (AT3G10370); located in mitochondrion; evidence: PMID 12586344. Note: SDP6 is a mitochondrial form of glycerol-3-phosphate dehydrogenase that is used to oxidize glycerol-3-phosphate to DHAP and to use the electrons to reduce the mitochondrial ubiquinone pool. The highest gene expression was detected in germinating seeds consistent with its role in storage lipid catabolism and glycerol dissimilation.
- a polyhydroxylated tetraketide α-pyrone + NADP+ <=> a hydroxylated tetraketide α-pyrone + NADPH + H+ (EC 1.1.1; RXN-12182)
   enzyme: tetraketide α-pyrone reductase, encoded by TKPR1 (AT4G35420), TKPR2 (AT1G68540)
- a long-chain alcohol + dioxygen => a fatty aldehyde + hydrogen peroxide (EC 1.1.3.20; RXN-4444)
   enzyme: long-chain-alcohol oxidase, encoded by AT1G03990, AT4G28570, AT3G23410, AT4G19380
- dTDP-3,4-didehydro-2,6-dideoxy-α-D-glucose + NADPH + H+ => dTDP-4-dehydro-2,6-dideoxy-α-D-threo-hexopyranose + NADP+ (EC 1.1.1.384; RXN-16262)
   enzyme: dTDP-3,4-didehydro-2,6-dideoxy-alpha-D-glucose 3-reductase, encoded by AT4G09670, AT1G66130
- a ubiquinone + sn-glycerol 3-phosphate [in] => an ubiquinol + glycerone phosphate [in] (EC 1.1.5.3; RXN0-5260)
   enzyme: glycerol-3-phosphate dehydrogenase, encoded by SDP6 (AT3G10370); located in mitochondrion; evidence: PMID 12586344. Note: SDP6 is a mitochondrial form of glycerol-3-phosphate dehydrogenase that is used to oxidize glycerol-3-phosphate to DHAP and to use the electrons to reduce the mitochondrial ubiquinone pool. The highest gene expression was detected in germinating seeds consistent with its role in storage lipid catabolism and glycerol dissimilation.
- glyoxylate + NADPH + H+ => glycolate + NADP+ (EC 1.1.1.79; GLYOXYLATE-REDUCTASE-NADP+-RXN)
   enzyme: glyoxylate reductase (NADP+), encoded by AT1G79870; evidence: PMID 9177031. Note: Three isoforms of glycerate dehydrogenase/hydroxypyruvate reductases (HPRs) are present in the peroxisomes (HPR1) [PMID 9177031], the cytosol (HPR2) [PMID 3548703, 3281657, 16667010, 2039466, 18952776], and also in plastids (HPR3) [PMID 16666441, 21205613]. The cytosolic HPR2 preferentially uses NADPH over NADH [PMID 3281657, 16653027]. In contrast to HPR1, HPR2 is inhibited by oxalate, tartronate and phosphohydroxypyruvate [PMID 16667783, 2039466, 21205613]. It is also inhibited by supraoptimal concentrations of hydroxypyruvate [PMID 3281657, 16653027], which may be important in regulation of serine biosynthesis when photorespiration is active. The pool of cytosolic (R)-glycerate used by HPR2 may also serve as substrate for a cytosolic isozyme of EC 2.7.1.31, glycerate 3-kinase [PMID 29129375]. The combined activity of the two enzymes constitutes a cytoplasmic bypass of photorespiration, as the product 3-phospho-D-glycerate will enter glycolysis in the cytosol rather than the Calvin cycle in the chloroplasts.
   enzyme: glyoxylate reductase (NADP(+)), encoded by AT3G25530, AT2G04137, AT2G45630, AT5G28310
   enzyme: glyoxylate reductase (NADP+), encoded by AT1G12550; evidence: PMID 9177031, 16666441, 21205613. Note: Three isoforms of glycerate dehydrogenase/hydroxypyruvate reductases (HPRs) are present in the peroxisomes (HPR1) [PMID 9177031], the cytosol (HPR2) [PMID 3548703, 3281657, 16667010, 2039466, 18952776], and also in plastids (HPR3) [PMID 16666441, 21205613]. A minor HPR activity (up to 10%) associated with the chloroplast fraction of pea protoplasts was reported already in 1988 [PMID 16666441]. However, the enzyme was identified only in 2011 from Arabidopsis [PMID 21205613]. The deletion of HPR3 by T-DNA insertion mutagenesis results in slightly altered leaf concentrations of the photorespiratory intermediates hydroxypyruvate, (R)-glycerate, and glycine, indicating a disrupted photorespiratory flux, but not in visible alteration of the phenotype. However a triple mutant in HPR1, HPR2, and HPR3 does show increased growth retardation, decreased photochemical efficiency, and reduced oxygen-dependent gas exchange compared with an HPR1/HPR2 double mutant. HPR3 is active with hydroxypyruvate and even more with glyoxylate, and is located in the cholroplasts [PMID 21205613].
   enzyme: glyoxylate reductase (NADP), encoded by AT1G17650
- sinapaldehyde + NADPH + H+ => sinapyl alcohol + NADP+ (EC 1.1.1.195; RXN-1125)
   enzyme: cinnamyl-alcohol dehydrogenase, encoded by AT2G21730, AT2G21890; evidence: PMID 14745009. Note: Has low cinnamyl alcohol dehydrogenase (CAD) activity, compared to AtCAD4 and AtCAD5 [PMID 14745009].
   enzyme: cinnamyl-alcohol dehydrogenase, encoded by AT4G37990; evidence: PMID 11038530. Note: The Arabidopsis enzyme (encoded by ELI3-2, At4G37990) was expressed in E. coli. The recombinant enzyme was assayed in vitro. The best substrate was 2-methoxybenzaldehyde, followed by 3-methoxybenzaldehyde, salicylaldehyde, and benzaldehyde. Low but measurable activity was detected for cinnamaldehyde, 4-coumaraldehyde, coniferaldehyde, and sinapaldehyde. Despite of sequence similarity with mannitol dehydrogenase, the Arabidopsis enzyme had no activity towards mannitol. The enzyme had an absolute requirement for NADPH as cofactor; NADH could not substitute for NADPH.
   enzyme: sinapyl alcohol dehydrogenase, encoded by AtCAD5 (AT4G34230); evidence: PMID 14745009, 1643282
   enzyme: cinnamyl-alcohol dehydrogenase, encoded by AT4G37980; evidence: PMID 14745009. Note: Has cinnamyl alcohol dehydrogenase (CAD) activity, albeit low [PMID 14745009].
- histidinol + 2 NAD+ + H2O => L-histidine + 2 NADH + 3 H+ (EC 1.1.1.23; RXN-8001)
   enzyme: histidinol dehydrogenase, encoded by HISN8 (AT5G63890), AT5G52490
- a sugar alcohol + NAD(P)+ <=> an aldose + NAD(P)H + H+ (EC 1.1.1.21; ALDEHYDE-REDUCTASE-RXN)
   enzyme: aldose reductase, encoded by AT3G05260, AT5G01670, AT3G53880, AT2G37790
   enzyme: oxidoreductase, encoded by AT1G54870; evidence: PMID 21169366. Note: ChlADR is an aldehyde reductase (ADR) that catalyzes the reduction of the carbonyl groups on saturated and alpha,beta-unsaturated aldehydes with 5 or more carbons in vitro. It is a member of the short-chain dehydrogenase/reductase (SDR) family of proteins [PMID 21169366]. The N-terminal region of this protein directs GFP to the chloroplast where where ChlADR likely helps to maintain the photosynthetic process by detoxifying reactive carbonyls formed during lipid peroxidation [PMID 21169366]. Interestingly, in vitro this protein is also able to reduce cis-3-hexenal, a major plant volatile compound that contributes to green leaf odor, as well as methylglyoxal, an α-dicarbonyl compound that is produced during glycolysis, fatty acid metabolism, and protein metabolism [PMID 21169366]. A second chloroplastic ADR as well as two cytosolic ADRs (SDR2 and SDR1) in Arabidopsis thaliana col with similar enzymatic activity have also been characterized [PMID 21169366].
   enzyme: aldehyde reductase, encoded by SDR2 (AT2G24190); evidence: PMID 21169366. Note: CytADR is an aldehyde reductase (ADR) that catalyzes the reduction of the carbonyl groups on saturated and alpha,beta-unsaturated aldehydes with 5 or more carbons in vitro. It is a member of the short-chain dehydrogenase/reductase (SDR) family of proteins [PMID 21169366]. It is believed that this enzyme localizes to the cytosol like the closely-related ADR protein where they likely help to detoxify reactive carbonyls [PMID 21169366]. Interestingly, in vitro this protein is also able to reduce methylglyoxal, an α-dicarbonyl compound that may be produced during glycolysis, fatty acid metabolism, and protein metabolism [PMID 21169366]. Two chloroplastic (AT1G54870 and ChlADR) as well as a second cytosolic ADR in Arabidopsis thaliana with similar enzymatic activity have also been characterized [PMID 21169366].
   enzyme: aldehyde reductase (chloroplastic), encoded by ChlADR (AT3G04000); evidence: PMID 21169366. Note: ChlADR is an aldehyde reductase (ADR) that catalyzes the reduction of the carbonyl groups on saturated and alpha,beta-unsaturated aldehydes with 5 or more carbons in vitro. It is a member of the short-chain dehydrogenase/reductase (SDR) family of proteins [PMID 21169366]. The N-terminal region of this protein directs GFP to the chloroplast where where ChlADR likely helps to maintain the photosynthetic process by detoxifying reactive carbonyls formed during lipid peroxidation [PMID 21169366]. Interestingly, in vitro this protein is also able to reduce (3Z)-hexenal, a major plant volatile compound that contributes to green leaf odor, as well as methylglyoxal, an α-dicarbonyl compound that is produced during glycolysis, fatty acid metabolism, and protein metabolism [PMID 21169366]. A second chloroplastic ADR as well as two cytosolic ADRs (SDR2 and SDR1) in Arabidopsis thaliana with similar enzymatic activity have also been characterized [PMID 21169366].
   enzyme: aldo-keto reductase family 4 member C9, encoded by AKR4C9 (AT2G37770); located in chloroplast; evidence: PMID 19616008, 21169366. Note: ChlAKR / AKR4C9 is an NADPH-dependent aldo-keto reductase that can act on a wide range of substrates in vitro, including sugars, steroids, and aromatic and aliphatic aldehydes [PMID 19616008]. The enzyme could act both to reduce and oxidize compounds. For example, it reduced several carbonyls (C3, C17. C20) and oxidized hydroxyl group (C17) on ketosteroids [PMID 19616008]. When tested against saturated and unsaturated aldehydes and ketones in a separate study, it only showed activity with aldehydes [PMID 21169366]. Some representative reactions catalyzed by this enzyme in vitro are shown, but, many other substrates have not been depicted. GFP-tagged AKR localizes to the chloroplast where where this enzyme likely helps to maintain the photosynthetic process by detoxifying reactive carbonyls formed during lipid peroxidation [PMID 21169366]. It may cooperate with other enzymes in that organelle, including AOR and the ChlADRs, such as AT1G54870, which share some over-lapping substrates. In general, AKR might have higher efficiency for reducing the aldehyde group of most substrates compared to the ChlADRs [PMID 21169366]. Interestingly, in vitro this protein is also able to reduce methylglyoxal, an α-dicarbonyl compound that may be produced during glycolysis, fatty acid metabolism, and protein metabolism [PMID 21169366]. Transcript levels for this enzyme rise in response to a number of stresses, including osmotic and oxidative stress [PMID 19616008]. To date, the precise enzymatic reaction, or suite of reactions, catalyzed by AKR4C9 in planta have not been determined, but, there is evidence that this enzyme plays a detoxifying role in periods of stress.
   enzyme: aldo-keto reductase family 4 member C8, encoded by AKR4C8 (AT2G37760); located in cytosol; evidence: PMID 19616008. Note: AKR4C8 is an NADPH-dependent aldo-keto reductase that can act on a wide range of substrates in vitro, including steroids and aromatic and aliphatic aldehydes [PMID 19616008]. AKR4C8 could act both to reduce and oxidize compounds. For example, it reduced several carbonyls (C3, C17) and oxidized a hydroxyl group (C17) on ketosteroids [PMID 19616008]. Some representative reactions catalyzed by this enzyme in vitro are shown, but, several other substrates have not been depicted. Unlike its closely related homolog AKR4C9, this enzyme did not act on sugars, but, interestingly, in vitro AKR4C8 was able to reduce methylglyoxal, an α-dicarbonyl compound that may be produced during glycolysis, fatty acid metabolism, and protein metabolism [PMID 19616008]. Transcript levels for this enzyme rise in response to a number of stresses, including osmotic and oxidative stress [PMID 19616008]. To date, the precise enzymatic reaction, or suite of reactions, catalyzed by AKR4C8 in planta have not been determined, but, there is evidence that this enzyme plays a detoxifying role in periods of stress.
